Kinetic measurements of one enzymatic reaction
Agrobacterium tumefaciens: pterin deaminase (EC 3.5.4.11).
  forward direction; recombinant; pH 7.7; kcat 1.2 ± 0.1 s^-1, Km(2-Amino-4-hydroxy-6-hydroxymethyl-7,8-dihydropteridine) 3.7e-05 ± 7e-06 M, kcat/Km(2-Amino-4-hydroxy-6-hydroxymethyl-7,8-dihydropteridine) 3.3e+04 M^-1 s^-1

Reaction: H2O + 2-Amino-4-hydroxy-6-hydroxymethyl-7,8-dihydropteridine <-> NH3 + 2,4-Dihydroxy-6-hydroxymethyl-7,8-dihydropteridine (SABIO-RK)
MetaNetX Reaction: MNXR172125